ModelSEED biochemistry: compounds

Sch 59884 (cpd10513): formula C41H47F2N8O9P, charge -2, mass 865.0; SMILES CC[C@@H]([C@H](C)OC(=O)CCCOP(=O)([O-])[O-])n1ncn(-c2ccc(N3CCN(c4ccc(OC[C@@H]5CO[C@@](Cn6cncn6)(c6ccc(F)cc6F)C5)cc4)CC3)cc2)c1=O; InChIKey NLHJBJQMMYCBTA-IGIZVOCXSA-L; KEGG C14816
BMS 379224 (cpd10514): formula C23H18F2N5O5PS, charge -2, mass 546.0; SMILES C[C@@H](c1nc(-c2ccc(C#N)cc2)cs1)C(Cn1cncn1)(OCOP(=O)([O-])[O-])c1ccc(F)cc1F; InChIKey SYTNEMZCCLUTNX-NPMXOYFQSA-L; KEGG C14817
11(R)-HPETE (cpd10517): formula C20H31O4, charge -1, mass 335.0; SMILES CCCCC/C=C\C=C\[C@@H](C/C=C\C/C=C\CCCC(=O)[O-])OO; InChIKey PCGWZQXAGFGRTQ-WXMXURGXSA-M; synonyms (5Z,8Z,11R,12E,14Z)-11-hydroperoxyicosa-5,8,12,14-tetraenoate; (5Z,8Z,11R,12E,14Z)-11-hydroperoxyicosatetraenoate; (5Z,8Z,12E,14Z)-(11R)-Hydroperoxyeicosa-5,8,12,14-tetraenoic acid; (5Z,8Z,12E,14Z)-(11R)-Hydroperoxyicosa-5,8,12,14-tetraenoic acid; 11R-hydroperoxy-(5Z,8Z,12E,14Z)-eicosatetraenoate; KEGG C14820; ChEBI 82628; reaction: O2 + Arachidonate => 11(R)-HPETE (rxn04853)
9(S)-HPETE (cpd10518): formula C20H31O4, charge -1, mass 335.0; SMILES CCCCC/C=C\C/C=C\C[C@@H](/C=C/C=C\CCCC(=O)[O-])OO; InChIKey LIYCOTUUWOESJK-VBLHFSPLSA-M; synonyms (5Z,7E,11Z,14Z)-(9S)-9-Hydroperoxyeicosa-5,7,11,14-tetraenoic acid; (5Z,7E,11Z,14Z)-(9S)-9-Hydroperoxyicosa-5,7,11,14-tetraenoic acid; KEGG C14821; reaction: O2 + Arachidonate => 9(S)-HPETE (rxn04855)
8(R)-HETE (cpd10521): formula C20H31O3, charge -1, mass 319.0; SMILES CCCCC/C=C\C/C=C\C=C\[C@H](O)C/C=C\CCCC(=O)[O-]; InChIKey NLUNAYAEIJYXRB-GTYUHVKWSA-M; synonyms (5Z,8R,9E,11Z,14Z)-16-hydroxyeicosa-5,9,11,14-tetraenoate; (5Z,8R,9E,11Z,14Z)-8-hydroxyicosa-5,9,11,14-tetraenoate; (5Z,9E,11Z,14Z)-(8R)-8-Hydroxyeicosa-5,9,11,14-tetraenoate; (5Z,9E,11Z,14Z)-(8R)-8-Hydroxyeicosa-5,9,11,14-tetraenoic acid; (5Z,9E,11Z,14Z)-(8R)-8-Hydroxyicosa-5,9,11,14-tetraenoate; (5Z,9E,11Z,14Z)-(8R)-8-Hydroxyicosa-5,9,11,14-tetraenoic acid; 8(R)-hydroxy-(5Z,9E,11Z,14Z)-eicosatetraenoate; KEGG C14824; MetaCyc CPD-24586
12,13-Epoxy-9-hydroxy-10-octadecenoate (cpd10529): formula C18H31O4, charge -1, mass 311.0; SMILES CCCCC[C@@H]1O[C@@H]1/C=C/[C@@H](O)CCCCCCCC(=O)[O-]; InChIKey WCCLYKMJXGYGEN-SYMVGPSASA-M; synonyms (10E)-(9S,12R,13S)-12,13-Epoxy-9-hydroxyoctadec-10-enoic acid; 12(R),13(S)-Epoxy-9(S)-hydroxy-10(E)-octadecenoic acid; KEGG C14832
9,12,13-TriHOME (cpd10530): formula C18H33O5, charge -1, mass 329.0; SMILES CCCCC[C@H](O)[C@@H](O)/C=C/[C@@H](O)CCCCCCCC(=O)[O-]; InChIKey MDIUMSLCYIJBQC-MVFSOIOZSA-M; synonyms (10E)-(9S,12S,13S)-9,12,13-Trihydroxyoctadec-10-enoic acid; 9(S),12(S),13(S)-Trihydroxy-10(E)-octadecenoic acid; KEGG C14833
(11E)-9,10-Epoxyoctadecenoic acid (cpd10531): formula C18H31O4, charge -1, mass 311.0; SMILES CCCCCC(O)/C=C/C1OC1CCCCCCCC(=O)[O-]; InChIKey BWLQUNFALXKBSJ-BUHFOSPRSA-M; synonyms 9,10-Epoxy-13-hydroxy-11-octadecenoate; KEGG C14834
9,10,13-TriHOME (cpd10532): formula C18H33O5, charge -1, mass 329.0; SMILES CCCCCC(O)/C=C/C(O)C(O)CCCCCCCC(=O)[O-]; InChIKey NTVFQBIHLSPEGQ-BUHFOSPRSA-M; synonyms (11E)-9,10,13-Trihydroxyoctadec-11-enoic acid; (11E)-9,10,13-trihydroxyoctadec-11-enoate; (11E)-9,10,13-trihydroxyoctadecenoate; 9,10,13-Trihydroxyoctadec-11-enoate; 9,10,13-Trihydroxyoctadec-11-enoic acid; 9,10,13-trihydroxy-11-octadecenoate; KEGG C14835; MetaCyc CPD-24682
9,10-Dihydroxy-12,13-epoxyoctadecanoate (cpd10534): formula C18H33O5, charge -1, mass 329.0; SMILES CCCCCC1OC1CC(O)C(O)CCCCCCCC(=O)[O-]; InChIKey ZOMBDDWLMOSVKT-UHFFFAOYSA-M; synonyms 9,10-Dihydroxy-12,13-epoxyoctadecanoic acid; KEGG C14837
Y 23684 (cpd10535): formula C18H13ClN2O2S, charge 0, mass 371.0; SMILES O=c1cc2c(nn1-c1ccc(Cl)cc1)-c1ccccc1S(=O)CC2; InChIKey WHMCSFWQVGJBGM-UHFFFAOYSA-N; synonyms 2-(4-Chlorophenyl)-5,6-dihydro-[1]benzothepino[5,4-c]pyridazin- 3(2H)-one-7-oxide; 2-(4-Chlorophenyl)-5,6-dihydro-[1]benzothepino[5,4-c]pyridazin-3(2H)-one-7-oxide; KEGG C14838
2-Bromophenol (cpd10538): formula C6H5BrO, charge 0, mass 173.0; SMILES Oc1ccccc1Br; InChIKey VADKRMSMGWJZCF-UHFFFAOYSA-N; synonyms o-Bromophenol; KEGG C14841; reaction: 2-Bromophenol => Bromobenzene-2,3-oxide (rxn04877)
Bromobenzene-2,3-dihydrodiol (cpd10539): formula C6H7BrO2, charge 0, mass 191.0; SMILES OC1C=CC=C(Br)C1O; InChIKey KLPGXZKAVBGFGF-UHFFFAOYSA-N; synonyms 3-Bromo-3,5-cyclohexadiene-1,2-diol; KEGG C14842; reaction: H2O + Bromobenzene-2,3-oxide <=> Bromobenzene-2,3-dihydrodiol (rxn04875)
4-Bromo-1,2-benzoquinone (cpd10543): formula C6H3BrO2, charge 0, mass 187.0; SMILES O=C1C=CC(Br)=CC1=O; InChIKey LTHKZYVCVXHKLZ-UHFFFAOYSA-N; synonyms 4-Bromo-3,5-cyclohexadiene-1,2-dione; KEGG C14846; reaction: 4-Bromocatechol <=> 2 H+ + 4-Bromo-1,2-benzoquinone (rxn04880)
3,4-Dihydro-3-hydroxy-4-S-glutathionyl bromobenzene (cpd10544): formula C16H21BrN3O7S, charge -1, mass 479.0; SMILES [NH3+][C@@H](CCC(=O)N[C@@H](CSC1C=CC(Br)=CC1O)C(=O)NCC(=O)[O-])C(=O)[O-]; InChIKey WIPMNDWTVDZAHE-JYBOHDQNSA-M; KEGG C14847; reaction: GSH + Bromobenzene-3,4-oxide <=> 3,4-Dihydro-3-hydroxy-4-S-glutathionyl bromobenzene (rxn04872)
2,3-Dihydro-2-S-glutathionyl-3-hydroxy bromobenzene (cpd10545): formula C16H21BrN3O7S, charge -1, mass 479.0; SMILES [NH3+][C@@H](CCC(=O)N[C@@H](CSC1C(Br)=CC=CC1O)C(=O)NCC(=O)[O-])C(=O)[O-]; InChIKey BYHFLDCNLZPMDY-PXAOEZFJSA-M; KEGG C14848; reaction: GSH + Bromobenzene-2,3-oxide <=> 2,3-Dihydro-2-S-glutathionyl-3-hydroxy bromobenzene (rxn04873)
9-Hydroxybenzo[a]pyrene-4,5-oxide (cpd10551): formula C20H12O2, charge 0, mass 284.0; SMILES Oc1ccc2cc3c4c(ccc5cccc(c54)C4OC34)c2c1; InChIKey QMJJLPWCBGOGAF-UHFFFAOYSA-N; synonyms 9-Hydroxybenzo[a]pyrene-4,5-epoxide; KEGG C14854; reaction: NADPH + O2 + H+ + 9-Hydroxybenzo[a]pyrene => H2O + NADP + 9-Hydroxybenzo[a]pyrene-4,5-oxide (rxn04890)
4,5-Dihydro-4-hydroxy-5-S-glutathionyl-benzo[a]pyrene (cpd10552): formula C30H28N3O7S, charge -1, mass 574.0; SMILES [NH3+][C@@H](CCC(=O)N[C@@H](CSC1c2cc3ccccc3c3ccc4cccc(c4c23)C1O)C(=O)NCC(=O)[O-])C(=O)[O-]; InChIKey PZXCOGFLSNREMF-SUZCJKPRSA-M; KEGG C14855; reaction: GSH + Benzo[a]pyrene-4,5-oxide <=> 4,5-Dihydro-4-hydroxy-5-S-glutathionyl-benzo[a]pyrene (rxn04886)
2,2-Dichloro-1,1-ethanediol (cpd10557): formula C2H4Cl2O2, charge 0, mass 130.0; SMILES OC(O)C(Cl)Cl; InChIKey RUUBIFVWPACNLY-UHFFFAOYSA-N; KEGG C14860; reaction: 2,2-Dichloro-1,1-ethanediol => H2O + 2,2-Dichloroacetaldehyde (rxn04898)
S-(2,2-Dichloro-1-hydroxy)ethyl glutathione (cpd10558): formula C12H18Cl2N3O7S, charge -1, mass 418.0; SMILES [NH3+][C@@H](CCC(=O)N[C@@H](CSC(O)C(Cl)Cl)C(=O)NCC(=O)[O-])C(=O)[O-]; InChIKey RULDRNMMLPUXQI-LBHDVABESA-M; KEGG C14861; reaction: GSH + 2,2-Dichloroacetaldehyde <=> S-(2,2-Dichloro-1-hydroxy)ethyl glutathione (rxn04894)
S-(2-Chloroacetyl)glutathione (cpd10561): formula C12H17ClN3O7S, charge -1, mass 382.0; SMILES [NH3+][C@@H](CCC(=O)N[C@@H](CSC(=O)CCl)C(=O)NCC(=O)[O-])C(=O)[O-]; InChIKey QJDRMMRBPVHMAD-BQBZGAKWSA-M; KEGG C14864; reaction: GSH + Chloroacetyl chloride => H+ + Cl- + S-(2-Chloroacetyl)glutathione (rxn04896)
DCVG (cpd10565): formula C12H16Cl2N3O6S, charge -1, mass 400.0; SMILES [NH3+][C@@H](CCC(=O)N[C@@H](CS/C(Cl)=C\Cl)C(=O)NCC(=O)[O-])C(=O)[O-]; InChIKey IXARYIJEQUJTIZ-KWRIXSAHSA-M; synonyms S-(1,2-Dichlorovinyl)glutathione; KEGG C14868; reaction: GSH + TCE <=> H+ + Cl- + DCVG (rxn04903)
Urochloralic acid (cpd10566): formula C8H10Cl3O7, charge -1, mass 323.0; SMILES O=C([O-])[C@H]1O[C@@H](OCC(Cl)(Cl)Cl)[C@H](O)[C@@H](O)[C@@H]1O; InChIKey IQOASJJGUQMXDW-GHQVIJFQSA-M; synonyms 2,2,2-Trichloroethyl beta-D-glucopyranosiduronic acid; 2,2,2-trichloroethyl beta-D-Glucopyranosiduronic acid; Trichloroethanol glucuronide; KEGG C14869; reaction: UDPglucuronate + Trichloroethanol <=> UDP + H+ + Urochloralic acid (rxn04909)
Thiodiacetic acid (cpd10569): formula C4H4O4S, charge -2, mass 148.0; SMILES O=C([O-])CSCC(=O)[O-]; InChIKey UVZICZIVKIMRNE-UHFFFAOYSA-L; KEGG C14872; reaction: Thiodiacetic acid => S-(Formylmethyl)glutathione (rxn04917)
Thiodiacetic acid sulfoxide (cpd10570): formula C4H4O5S, charge -2, mass 164.0; SMILES O=C([O-])CS(=O)CC(=O)[O-]; InChIKey AUKDKWLCVXCCBN-UHFFFAOYSA-L; KEGG C14873; reaction: S-(Formylmethyl)glutathione <=> Thiodiacetic acid sulfoxide (rxn04918)
S-(2-Hydroxyethyl)-N-acetyl-L-cysteine (cpd10573): formula C7H12NO4S, charge -1, mass 206.0; SMILES CC(=O)N[C@@H](CSCCO)C(=O)[O-]; InChIKey NAYOYSKSFGMFOB-LURJTMIESA-M; KEGG C14876; reaction: S-(2-Hydroxyethyl)-N-acetyl-L-cysteine => S-(2-Hydroxyethyl)glutathione (rxn04921)
S-[2-(N7-Guanyl)ethyl]-N-acetyl-L-cysteine (cpd10574): formula C12H15N6O4S, charge -1, mass 339.0; SMILES CC(=O)N[C@@H](CSCCn1cnc2nc(N)[nH]c(=O)c21)C(=O)[O-]; InChIKey QTHQULFDYKSQCN-ZETCQYMHSA-M; KEGG C14877; reaction: S-[2-(N7-Guanyl)ethyl]-N-acetyl-L-cysteine => Glutathione episulfonium ion (rxn04922)
6alpha,17-Dimethyl-5alpha-androstane-3beta,17beta-diol (cpd10575): formula C21H36O2, charge 0, mass 320.0; SMILES C[C@H]1C[C@@H]2[C@H](CC[C@@]3(C)[C@H]2CC[C@]3(C)O)[C@@]2(C)CC[C@H](O)C[C@H]12; InChIKey JGPUZUZZOULXJW-VLWKOFFBSA-N; KEGG C14878
17-Methyl-3-(2,4-cyclopentadien-1-ylidene)-5alpha-androstane-17beta- ol (cpd10576): formula C25H36O, charge 0, mass 352.0; SMILES C[C@]12CCC(=C3C=CC=C3)C[C@@H]1CC[C@@H]1[C@@H]2CC[C@@]2(C)[C@H]1CC[C@]2(C)O; InChIKey SIECXYXJFIDLDH-JNFBOQJPSA-N; synonyms 17-Methyl-3-(2,4-cyclopentadien-1-ylidene)-5alpha-androstane-17beta-ol; KEGG C14879
16alpha,17-Dihydroxypregn-4-ene-3,20-dione cyclic acetal with 2-furyl methyl ketone (cpd10577): formula C27H34O5, charge 0, mass 438.0; SMILES CC(=O)[C@@]12OC(C)(c3ccco3)O[C@@H]1C[C@H]1[C@@H]3CC=C4CC(=O)CC[C@]4(C)[C@H]3CC[C@@]12C; InChIKey LPKIJQCPMQFJQG-IIJNRFJRSA-N; KEGG C14880
17-Hydroxy-3-oxo-19-nor-5alpha,17alpha-pregnane-21-carboxylic acid, gamma-lactone (cpd10578): formula C21H30O3, charge 0, mass 330.0; SMILES C[C@]12CC[C@H]3[C@@H](CC[C@H]4CC(=O)CC[C@@H]43)[C@@H]1CC[C@@]21CCC(=O)O1; InChIKey JSXFOYUNEYPEME-BRLQAUDHSA-N; KEGG C14881
2alpha-Methyl-5alpha-androstane-3alpha,17beta-diol (cpd10579): formula C20H34O2, charge 0, mass 306.0; SMILES C[C@@H]1C[C@@]2(C)[C@@H](CC[C@@H]3[C@@H]2CC[C@]2(C)[C@@H](O)CC[C@@H]32)C[C@@H]1O; InChIKey GKHMLMUXODLNKN-NZPOWLKHSA-N; KEGG C14882
9-Fluoro-17alpha-methyl-5alpha-androstane-3beta,11beta,17-triol (cpd10580): formula C20H33FO3, charge 0, mass 340.0; SMILES C[C@]1(O)CC[C@H]2[C@@H]3CC[C@H]4C[C@@H](O)CC[C@]4(C)[C@@]3(F)[C@@H](O)C[C@@]21C; InChIKey XKASGEXHNLDQIB-AYWFNIBGSA-N; synonyms (3beta,5alpha,11beta,17beta)-9-Fluoro-17-methylandrostane-3,11,17- triol; (3beta,5alpha,11beta,17beta)-9-Fluoro-17-methylandrostane-3,11,17-triol; KEGG C14883
cis-1,3,4,6,7,11b-Hexahydro-9-methoxy-2H-benzo[a]quinolizine-3- carboxylic acid ethyl ester (cpd10581): formula C17H24NO3, charge 1, mass 289.0; SMILES CCOC(=O)[C@@H]1CC[C@H]2c3ccc(OC)cc3CC[NH+]2C1; InChIKey GVIQKSWGRJBTDB-CJNGLKHVSA-O; synonyms cis-1,3,4,6,7,11b-Hexahydro-9-methoxy-2H-benzo[a]quinolizine-3-carboxylic acid ethyl ester; KEGG C14884
9-Fluoro-11beta-hydroxy-16beta-methylandrosta-1,4-diene-3,17-dione (cpd10582): formula C20H25FO3, charge 0, mass 332.0; SMILES C[C@H]1C[C@H]2[C@@H]3CC=C4CC(=O)C=C[C@]4(C)[C@@]3(F)[C@@H](O)C[C@]2(C)C1=O; InChIKey UTILMNMNJVRNKR-BUMFJRDRSA-N; KEGG C14885
16beta-Fluoroandrost-4-ene-3,17-dione (cpd10583): formula C19H25FO2, charge 0, mass 304.0; SMILES C[C@]12CCC(=O)C=C1CC[C@@H]1[C@@H]2CC[C@]2(C)C(=O)[C@@H](F)C[C@@H]12; InChIKey WVGGMHNJNOYSMF-HKQXQEGQSA-N; KEGG C14886
11alpha,17beta-Dihydroxy-17alpha-methylandrosta-1,4-dien-3-one (cpd10584): formula C20H28O3, charge 0, mass 316.0; SMILES C[C@]12C=CC(=O)C=C1CC[C@@H]1[C@@H]2[C@H](O)C[C@@]2(C)[C@H]1CC[C@]2(C)O; InChIKey JYSKGJQTRZNVIX-QMNUTNMBSA-N; KEGG C14887
(+)-Methallenestrilphenol (cpd10585): formula C17H19O3, charge -1, mass 271.0; SMILES CC[C@H](c1ccc2cc(O)ccc2c1)C(C)(C)C(=O)[O-]; InChIKey OKLBSPJQRWHBMY-OAHLLOKOSA-M; synonyms (+)-3-(6-Hydroxy-2-naphthyl)-2,2-dimethylpentanoic acid; (+)-beta-Ethyl-6-hydroxy-alpha,alpha-dimethyl-2-naphthalenepropanoic acid; KEGG C14888